MNXR192481: reaction in the MetaNetX namespace

Reaction: 2-cyano-6-hydroxybenzothiazole (MNXM1112428) + L-cysteine (MNXM738068) + Acceptor (MNXM8975) = a reduced two electron carrier (MNXM36) + NH4(+) (MNXM729302) + firefly L-luciferin (MNXM745494)
Not balanced or not checked.
Compounds:
- 2-cyano-6-hydroxybenzothiazole (MNXM1112428; seedM:cpd35676), C8H5N2OS, charge -1, SMILES N#C[C-]1NC2=CC=C(O)C=C2S1
- L-cysteine (MNXM738068; chebi:35235), C3H7NO2S, charge 0, SMILES [NH3+][C@@H](CS)C(=O)[O-]
- Acceptor (MNXM8975; keggC:C00028)
- a reduced two electron carrier (MNXM36; metacycM:Donor-H2), H4*, charge 0, SMILES [H][*]([H])([H])[H]
- NH4(+) (MNXM729302; chebi:28938), H4N, charge 1, SMILES [H][N+]([H])([H])[H]
- firefly L-luciferin (MNXM745494; chebi:138329), C11H7N2O3S2, charge -1, SMILES O=C([O-])[C@@H]1CSC(C2=NC3=C(C=C(O)C=C3)S2)=N1

The same reaction in each source database:
- ModelSEED rxn41188: L-Cysteine + Acceptor + 2-cyano-6-hydroxybenzothiazole = NH3 + Donor-H2 + (4R)-2-(6-hydroxy-1,3-benzothiazol-2-yl)-4,5-dihydro-1,3-thiazole-4-carboxylate
